Organisms with evidence: Populus trichocarpa, Phragmites australis, Pueraria montana, Quercus robur, Populus alba, Populus
Source: PlantCyc 17.0

Reactions in order:
1. prenyl pyrophosphate => isoprene + pyrophosphate (EC 4.2.3.27)
   enzyme: isoprene synthase [Populus trichocarpa], encoded by IspS; evidence: PMID 15848197, 17921528, 7768893. Note: ** Please note that this enzyme was characterized from Populus alba. Isoprene synthase is the final enzyme in the isoprene biosynthesis pathway. As such, it is a key regulator of isoprene emissions from plants (rev in ). This enzyme has a transit peptide that is capable of targeting GFP to chloroplasts, suggesting that the native enzyme is present in that organelle. When a truncated form of isoprene synthase lacking the transit peptide is expressed in vitro it synthesizes isoprene. The Km of the enzyme for DMAPP is quite high, but the value is similar for an isoprene synthase studied in P.tremuloides. Both enzymes appear to be Mg2+-dependent, but this enzyme can also show reduced activity (~20-30%) with Mn2+ and Co2+ in vitro. IspS transcript levels are up-regulated in response to both heat (40 deg C) and continuous light whereas they are down-regulated in the dark. Not surprisingly based on its expression pattern, this enzyme has a relatively high temperature optimum. In addition, this gene appears to expressed at much higher levels in leaves than in stems and roots in accordance with the observed isoprene emission from leaves.
2. H+ + pyruvate + D-glyceraldehyde 3-phosphate => 1-deoxy-D-xylulose 5-phosphate + CO2 (EC 2.2.1.7)
   enzyme: 1-deoxy-D-xylulose 5-phosphate synthase [Arabidopsis thaliana], encoded by CLA1 (AT4G15560); evidence: PMID 10982425. Note: The Arabidopsis thaliana CLA1 gene was heterologously expressed in E. coli as a fusion protein (GST-CLA1). The fusion protein was tested for its ability to catalyze the formation of 1-deoxy-D-xylulose 5-phosphate (DXP) in the presence of pyruvate and glyceraldehyde-3-phosphate and thereby confirmed the DXP synthase activity of the protein. Additionally, the mutant plants cla1-1 display an albino phenotype (no chlorophyll production) which can be partially rescued by the supplementation of synthetic, non-phosphorylated DX (1-deoxy-D-xylulose) in the growth medium.
3. 1-deoxy-D-xylulose 5-phosphate + NADPH + H+ <=> 2-C-methyl-D-erythritol 4-phosphate + NADP+ (EC 1.1.1.267)
   enzyme: 1-deoxy-D-xylulose 5-phosphate reductoisomerase [Arabidopsis thaliana], encoded by DXR (AT5G62790); located in chloroplast; evidence: PMID 12177470. Note: The Arabidopsis thaliana DXR gene was heterologously expressed in an E. coli lethal mutant defective in the dxr gene and shown to rescue the mutant phenotype. Rescue was achieved with two truncated version of the Arabidopsis DXR gene: a long version missing some of the N-terminal region (residues 55-477) and a shorter version missing the entire N-terminal region (residue 81-477). Importantly however, the longer version led to a more vigorous growth of the rescued cells, demonstrating that the N-terminal proline-rich region (residues 57-80) contains elements that are important for activity or stability of the protein when expressed in E. coli.
4. H+ + 2-C-methyl-D-erythritol 4-phosphate + CTP => 4-(cytidine 5'-diphospho)-2-C-methyl-D-erythritol + pyrophosphate (EC 2.7.7.60)
   enzyme: 4-diphosphocytidyl-2C-methyl-D-erythritol synthase [Arabidopsis thaliana], encoded by MCT (AT2G02500); evidence: PMID 10841550. Note: The Arabidopsis thaliana MCT gene was heterologously expressed in E. coli. The recombinant protein was purified to homogeneity and shown to catalyze the transfer of a cytidyl phosphate group to 2C-methyl-D-erythritol 4-phosphate, a function also known as 4-diphosphocytidyl-2C-methyl-D-erythritol synthase activity. The enzyme was shown to be able to use several nucleotide triphosphates as substrates although CTP was by far the best substrate. Additionally, the recombinant enzyme demonstrated an absolute requirement for divalent cations (Mg2+ resulted in the highest activity).
5. 4-(cytidine 5'-diphospho)-2-C-methyl-D-erythritol + ATP => H+ + 2-phospho-4-(cytidine 5'-diphospho)-2-C-methyl-D-erythritol + ADP (EC 2.7.1.148)
   enzyme: 4-diphosphocytidyl-2-C-methyl-D-erythritol kinase [Solanum lycopersicum], encoded by YchB; activated by Mg2+; evidence: PMID 10880567. Note: The Solanum lycopersicum (tomato) ortholog of the Escherichia coli ispE gene encodes a protein which phosphorylates the position 2 hydroxy group of 4-diphosphocytidyl-2C-methyl-D-erythritol. This was shown by heterologously expressing the tomato gene in Escherichia coli and purifying to homogeneity the recombinant gene product. The resulting protein was assayed and shown to have 4-diphosphocytidyl-2C-methyl-D-erythritol kinase activity. Divalent cations, preferably Mg2+, are required for activity. This enzyme was unable to catalyze the phosphorylation of isopentenyl monophosphate.
6. 2-phospho-4-(cytidine 5'-diphospho)-2-C-methyl-D-erythritol => 2-C-methyl-D-erythritol-2,4-cyclopyrophosphate + CMP (EC 4.6.1.12)
   enzyme: 2C-methyl-D-erythritol 2,4-cyclodiphosphate synthase [Arabidopsis thaliana], encoded by IspF (AT1G63970); evidence: PMID 16231155. Note: The Arabidopsis thaliana IspF gene was heterologously expressed in an E. coli lethal mutant defective in the ispF gene and shown to rescue the mutant phenotype. Seedlings defective in the Arabidopsis gene display an albino phenotype containing less than 1% and about 2% of the wildtype chlorophylls and carotenoids content, respectively.
7. 2-C-methyl-D-erythritol-2,4-cyclopyrophosphate + a reduced flavodoxin => (E)-4-hydroxy-3-methylbut-2-en-1-yl pyrophosphate + an oxidized flavodoxin + H2O + H+ (EC 1.17.7.3)
   no enzyme is linked to this step in the database
8. (E)-4-hydroxy-3-methylbut-2-en-1-yl pyrophosphate + a reduced flavodoxin => 3-methylbut-3-en-1-yl pyrophosphate + an oxidized flavodoxin + H2O (EC 1.17.7.4)
   no enzyme is linked to this step in the database
9. 3-methylbut-3-en-1-yl pyrophosphate <=> prenyl pyrophosphate (EC 5.3.3.2)
   enzyme: isopentenyl diphosphate isomerase [Arabidopsis thaliana], encoded by IPP2 (AT3G02780); evidence: PMID 9484444, 18303110. Note: The Arabidopsis thaliana IPP2 gene was heterologously expressed in E. coli. Clarified crude extracts containing IPP2 were shown to possess isopentenyl diphosphate (IPP) isomerase activity, well above background levels. This enzyme allows for the interconversion of IPP with dimethylallyldiphosphate (DMAPP). There is genetic evidence that this protein functions in the mevalonate pathway I (eukaryotes and bacteria) but not the MEP biosynthetic pathway.
   enzyme: isopentenyl-diphosphate delta-isomerase [Arabidopsis thaliana], encoded by IPP2 (AT3G02780); evidence: PMID 9484444, 18303110. Note: The Arabidopsis thaliana IPP2 gene was heterologously expressed in E. coli. Clarified crude extracts containing IPP2 were shown to possess isopentenyl diphosphate (IPP) isomerase activity, well above background levels. This enzyme allows for the interconversion of IPP with dimethylallyldiphosphate (DMAPP). There is genetic evidence that this protein functions in the mevalonate pathway I (eukaryotes and bacteria) but not the MEP biosynthetic pathway.
   enzyme: isopentenyl pyrophosphate isomerase [Capsicum annuum], gene not recorded. Note: The enzyme was isolated by affinity chromatography and purified to homogeneity from Capsicum chromoplasts. In chromoplasts, this protein behaves as an intergral component of the phytoene synthase complex involved in superpathway of carotenoid biosynthesis in plants. The enzyme is devoid of prenyltransferase activity.
   enzyme: isopentenyl diphosphate isomerase [Arabidopsis thaliana], encoded by IPP1 (AT5G16440); evidence: PMID 9484444, 18303110. Note: The Arabidopsis thaliana IPP1 gene was heterologously expressed in E. coli. Clarified crude extracts containing IPP1 were shown to possess isopentenyl diphosphate (IPP) isomerase activity, well above background levels. This enzyme allows for the interconversion of IPP with dimethylallyldiphosphate (DMAPP). There is genetic evidence that this protein functions in the mevalonate pathway I (eukaryotes and bacteria) but not the MEP biosynthetic pathway.
   enzyme: isopentenyl-diphosphate delta-isomerase [Arabidopsis thaliana], encoded by IPP1 (AT5G16440); evidence: PMID 9484444, 18303110. Note: The Arabidopsis thaliana IPP1 gene was heterologously expressed in E. coli. Clarified crude extracts containing IPP1 were shown to possess isopentenyl diphosphate (IPP) isomerase activity, well above background levels. This enzyme allows for the interconversion of IPP with dimethylallyldiphosphate (DMAPP). There is genetic evidence that this protein functions in the mevalonate pathway I (eukaryotes and bacteria) but not the MEP biosynthetic pathway.
10. (E)-4-hydroxy-3-methylbut-2-en-1-yl pyrophosphate + a reduced flavodoxin => prenyl pyrophosphate + an oxidized flavodoxin + H2O (EC 1.17.7.4)
   no enzyme is linked to this step in the database
   follows step 7

Genes (8): IspS, CLA1, DXR, MCT, YchB, IspF, IPP2, IPP1

This is the pathway isoprene biosynthesis I

Identifier: PWY-6270
Pathway class: Hemiterpene Biosynthesis
Sub-pathways: methylerythritol phosphate pathway I
Expected taxonomic range: Embryophyta
References: PMID 19389050, 17996012, 15286296, 15848197, 11506373, 7768893, 15653811, 12359528, 9305746, 17921528, 17084004, 17125733, 16052321

Summary:
Isoprene, a gaseous hydrocarbon, is emitted in substantial quantities by many different plant species from mosses to poplar trees (see [PMID 17921528] and list). Isoprene can affect atmospheric chemistry, and, under particular conditions, can contribute to ozone and aerosol formation in the atmosphere [PMID 17921528]. Ozone and aersols both pose health threats to humans [PMID 17921528], and plant growth can also be reduced by elevated ozone levels [PMID 17084004]. There are a few potential biological explanations for isoprene emissions by plants. Isoprene appears to help protect plants against sun flecks that can rapidly raise leaf temperatures [PMID 11299379]. In addition, isoprene-emitting plants have increased tolerance to ozone and other reactive oxygen species (ROS) [PMID 11743121, 11457950, 12011357, 19324699]. But, the molecular mechanisms of these isoprene-mediated stress responses are still under investigation. One hypothesis is that isoprene stabolizes lipid membranes [PMID 17125733]. Levels of isoprene emission are affected by plant developmental stage, circadian rhythms [PMID 16899082, 17122071], and several environmental stimuli (reviewed in [PMID 17921528]). Notably, isoprene emissions rise in response to higher temperatures and are light-dependent [PMID 17921528]. The level of isoprene synthase (IspS) activity is correlated with the levels of isoprene emission, indicating that this enzyme is a key regulator of isoprene production. Its activity seems to be largely determined by transcript abundance. Isoprene emissions can also be affected by the level of DMAPP substrate availability, the level of reducing power and ATP, competition with PEP carboxylase for CO2, and other factors (reviewed in [PMID 17921528]). Isoprene biosynthesis occurs in the chloroplasts and isoprene synthase can be detected in this organelle in a Populus x canescens hybrid [PMID 16052321] but extra-chloroplastic sources of DMAPP can also be utilized [PMID 15286296]. Developing a better understanding of isoprene emissions is necessary for understanding plant development and for predicting atmospheric conditions in the short and long term.
